HMGN
Organism: Homo sapiens
Source: UniProt family, family

Members (5):
1. HMGN1, HMGN2, HMGN3, HMGN4, HMGN5